Amomum tsao-ko Essential Oils Inhibited Inflammation and Apoptosis through p38/JNK MAPK Signaling Pathway and Alleviated Gentamicin-Induced Acute Kidney Injury
The Amomum tsao-ko Essential Oils Inhibited Inflammation and Apoptosis through p38/JNK MAPK Signaling Pathway and Alleviated Gentamicin-Induced Acute Kidney Injury. Xiu-Jun Xu, et al. Molecules. 2022 Oct;27(20):7121. PMC9610520, F8

How AO affects the speculative mechanism of AKI caused by GM.

Candidate Homo sapiens genes, from OCR of the figure and alias matching: IL1B, IL6, TNF, NFKB1, MAPK1, MAPK3, MAPK11, MAPK12, MAPK13, MAPK14, MAPK8, MAPK9, MAPK10, CRK, AIMP2, GRAP2, AHSA1, POLDIP2, COL1A1, CHMP2A, BLCAP
